Relations of Homo sapiens PRKACA in PhosphoSitePlus, through Pathway Commons

PRKACA changes the state of AURKA [PMID 11039908, 13678582, 14580337, 15173575, 16082213, 16083426 and 55 more]; BAD [PMID 10230394, 10558990, 10611223, 10926925, 10949026, 10976111 and 136 more]; CACNA1C [PMID 10433257, 22100296, 22310722, 24719451, 27251275, 29123182 and 1 more]; CTNNB1 [PMID 9065402, 10376602, 10376603, 10908731, 11029009, 11029403 and 185 more]; GRIN2B [PMID 10433257, 24431445]; KCNK3 [PMID 18516069, 21357689, 21838752]; KCNK9 [PMID 21357689]; NCOR1 [PMID 20071362, 21240272, 21925568, 21983960, 23129261, 23186163 and 8 more]; NFKB1 [PMID 12628924, 12881425, 12947093, 15642694, 16192349, 17462920 and 6 more]; PPP1R1B [PMID 6296685, 6501302, 11717349, 11880652, 15536496, 15726118 and 11 more]; PPP2R5D [PMID 9688562, 11050161, 17110335, 18669648, 19651622, 20068231 and 31 more]; RET [PMID 11886862, 15966897, 17050626, 19369195, 20682772, 21983960 and 3 more]; SNAP25 [PMID 17325194, 18171919, 22311984]; SUFU [PMID 16371461, 16421275, 16611981, 16705181, 17283082, 19056373 and 24 more]; YWHAZ [PMID 10949026, 11956222, 12042314, 12861023, 16376338, 18559254 and 6 more].
PRKACA controls phosphorylation of ABCA1 [PMID 12196520, 26494466]; ABCB1 [PMID 7909431, 24275569, 32645325]; ACADVL [PMID 19889959]; ADD1 [PMID 8810272, 9679146, 10823823, 12743105, 15611095, 15910744 and 47 more]; ADRB1 [PMID 14990580, 16940053, 17170109, 24121510, 24324269, 27816670 and 1 more]; ADRB2 [PMID 9461522, 11146000, 11809767, 12391272, 14722251, 16280323 and 13 more]; AICDA [PMID 16387847, 18417471, 21659520, 26355458]; AKAP12 [PMID 14657015, 17287340, 18452278, 18510355, 18578522, 18707149 and 28 more]; AKAP13 [PMID 15229649, 15324660, 15383279, 17081983, 20068231, 20363803 and 14 more]; AKAP9 [PMID 16002409]; ALOX5 [PMID 10779545, 11844797, 12205041, 12670876, 15280375, 16165096 and 6 more]; ANXA1 [PMID 2457390, 21712546]; APOBEC3B [PMID 31165764]; APOBEC3G [PMID 18836454, 21659520, 25159151]; APP [PMID 21527912, 22267728, 25023775, 25556395, 27252381, 28031462 and 3 more]; APPL1 [PMID 17765681, 24275569, 24719451, 27251275, 29212031]; AQP2 [PMID 9227644, 11042132, 11067864, 11076974, 12194985, 14519593 and 17 more]; AQP4 [PMID 23911959, 26013827]; AQP5 [PMID 18042467, 18478076, 18583321, 26569106, 29384694]; ARFGEF1 [PMID 16467138]; ARHGAP17 [PMID 20058876, 24048523, 26507661, 36571786]; ARHGDIA [PMID 15225553, 18768928, 20028975, 25159151, 29121646, 29873699 and 2 more]; ARHGEF6 [PMID 16094384, 19413330, 19690332, 19764811, 20058876, 20166139 and 19 more]; ARPP19 [PMID 18212344, 21983960, 23186163, 23312004, 23749302, 23882029 and 6 more]; ASIC1 [PMID 12578970].
PRKACA controls phosphorylation of ATG16L1 [PMID 31580256]; ATP1A1 [PMID 15621037, 15972390, 23312004]; ATP5IF1 [PMID 20833797, 21712546, 22617229, 22673903, 23186163, 23312004 and 7 more]; ATR [PMID 18691976, 20068231, 20071362, 20097925, 20363803, 20736484 and 21 more]; ATXN1 [PMID 12741986, 12757707, 15757972, 15824120, 17540008, 20037628 and 18 more]; AURKA [PMID 11039908, 15173575, 16082213, 16083426, 16222244, 16246726 and 52 more]; AVPR2 [PMID 18578504]; BAD [PMID 10230394, 10558990, 10611223, 10926925, 10949026, 10976111 and 136 more]; BCAM [PMID 15975931, 23312004, 23911959, 24719451, 27251275, 27362937 and 1 more]; BIRC5 [PMID 17612487, 20427271, 21148584, 24069188, 27332895, 33710603]; BNIP3 [PMID 26102349]; BRSK2 [PMID 16870137, 23629625]; CA9 [PMID 22037869, 28692057]; CACNA1C [PMID 22100296, 22310722, 24719451, 27251275, 29123182, 31759979]; CACNA1H [PMID 19131331, 38001892]; CAD [PMID 1359877, 14991569, 16964243, 17081983, 17206380, 18452278 and 61 more]; CAMKK1 [PMID 11574071, 18242179, 18691976, 20044836, 20097925, 20363803 and 16 more]; CAMKK2 [PMID 15209507, 18691976, 19664994, 20044836, 20058876, 20071362 and 24 more]; CAPN1 [PMID 22617229, 23312004, 24719451, 27251275, 29478550]; CAPN2 [PMID 11909964, 26248159]; CARM1 [PMID 20360387]; CASP9 [PMID 15703181, 21712546, 29352269]; CAST [PMID 19276368, 19651622, 20068231, 20363803, 22617229, 23186163 and 7 more]; CBX3 [PMID 16083285, 16531993, 16964243, 17242207, 17287340, 18212344 and 32 more]; CCND1 [PMID 8058338].
PRKACA controls phosphorylation of CD44 [PMID 16785995, 18578522, 20071362, 20164059, 20886841, 21712546 and 9 more]; CDC37 [PMID 30068645]; CDK16 [PMID 12154078, 17192257, 17494752, 18212344, 18669648, 18691976 and 43 more]; CDK9 [PMID 10958691, 18566585, 18691976, 19369195, 19651622, 20071362 and 15 more]; CDKN2D [PMID 22558186]; CEACAM1 [PMID 19146852, 34656562]; CEBPB [PMID 9374525]; CETN2 [PMID 11279195, 21731694, 23844208, 31202846]; CFTR [PMID 1377674, 1716180, 7530719, 9385646, 11053017, 14602047 and 21 more]; CHCHD3 [PMID 27153535]; CHKB [PMID 17924679, 20736484, 21712546, 23911959, 27149373]; CIITA [PMID 11416140, 21712546]; CLDN3 [PMID 15905176]; CREB1 [PMID 1545823, 2052361, 2573431, 7551568, 7608156, 7798217 and 138 more]; CRHR1 [PMID 14657255]; CSK [PMID 11181701, 12600271, 17389760, 29464048, 31125786]; CSNK1A1 [PMID 19860830]; CTBP1 [PMID 18184656]; CTBP2 [PMID 18184656, 27251275]; CTNNB1 [PMID 9065402, 11751573, 11834740, 11955436, 12000790, 12167628 and 165 more]; CTPS1 [PMID 17189248, 17463002]; CUL5 [PMID 10898738, 12917106, 19917606, 21635549]; CUX1 [PMID 16574653, 19276368, 19351860, 20686112, 21712546, 22964224 and 9 more]; CYP17A1 [PMID 16616104, 20160131]; CYP2E1 [PMID 21209460, 24275569].
PRKACA controls phosphorylation of CYP3A4 [PMID 19095658, 22101235, 24275569, 25451919]; DACT1 [PMID 21262972]; DAP3 [PMID 18227431, 21406692]; DDB1 [PMID 19276368, 21712546, 23186163, 25982117]; DDC [PMID 37651872]; DDX25 [PMID 31040297]; DES [PMID 12686604, 24275569]; DISC1 [PMID 21471969, 23587879, 23911959]; DLX3 [PMID 24924519]; DMTN [PMID 7615546, 14660664, 16472756]; DNAJC5 [PMID 14997482, 16083285, 17137347, 17924679, 18088087, 18452278 and 45 more]; DNM1L [PMID 17553808, 18838687, 21646527, 23185298, 23979843, 24561342 and 48 more]; DOCK1 [PMID 23728337, 25468898]; DSP [PMID 7525582, 18669648, 24719451, 25010392, 25159151, 25733715 and 1 more]; DTNB [PMID 22978324]; DUOX1 [PMID 19144650, 22617229, 24719451]; DYNLRB1 [PMID 23333499]; E2F1 [PMID 12717439, 20603083, 22184068, 22496350, 27903963, 30361254 and 3 more]; EMD [PMID 16204256, 16972941, 18220336, 18669648, 18691976, 19276368 and 19 more]; EMSY [PMID 19690332, 20363803, 20736484, 22424773, 22496350, 22617229 and 9 more]; ENSA [PMID 17924679, 18973346, 19651622, 20068231, 20166139, 20363803 and 19 more]; ERBB2 [PMID 8702975, 9855018, 18799465, 24719451, 26676300]; ESPL1 [PMID 11747808, 12771378, 21712546, 21857030, 22067460, 22424773 and 6 more]; ESR1 [PMID 9891036, 12374744, 15193262, 15604293, 16452229, 16741565 and 13 more]; ETV1 [PMID 12213813, 23774214, 25866208, 27251275].
PRKACA controls phosphorylation of ETV5 [PMID 11682477]; EZR [PMID 12840026, 16438931, 23312004, 25301939, 26010871, 26405038 and 3 more]; FCER1G [PMID 20058876, 20166139, 23911959, 24275569, 24670416, 24719451 and 2 more]; FHIP2B [PMID 25900241]; FLNA [PMID 10775444, 12198493, 15024089, 15228085, 16442073, 18088087 and 55 more]; FOXO1 [PMID 30201683]; FRAT1 [PMID 16982607]; FXYD1 [PMID 15621037, 16155364, 16608841, 16943195, 19764811, 20166139 and 10 more]; FYN [PMID 17192257, 18088087, 18669648, 18691976, 19369195, 20068231 and 19 more]; GAD1 [PMID 15147202]; GATA3 [PMID 16109788, 25479686, 28498822]; GATA4 [PMID 16109788, 26946174]; GCM1 [PMID 20855292, 21791615, 26503785]; GFAP [PMID 8647894, 9099667, 11918673, 12177195, 12686604, 19170683 and 4 more]; GFPT1 [PMID 9836513, 10806197, 21406692, 22617229, 23186163, 23312004 and 4 more]; GJA1 [PMID 16474210, 18578522, 20815410, 21406692, 21659604, 21983960 and 12 more]; GLI1 [PMID 16293631, 16421275, 16705181, 17283082, 19056373, 19081070 and 2 more]; GLI3 [PMID 10693759, 16371461, 16611981, 16705181, 17102630, 17283082 and 8 more]; GMFB [PMID 9030586, 32123210]; GNA13 [PMID 12399457]; GPKOW [PMID 21712546, 21880142, 22115753]; GPR15 [PMID 28615320]; GRIA1 [PMID 14973229, 16330149, 18305116, 20808799, 24367106, 24431445 and 3 more]; GRIN2B [PMID 24431445]; GRK1 [PMID 15946941, 27014871].
PRKACA controls phosphorylation of GRK7 [PMID 15946941, 18803695]; GSK3A [PMID 10716737, 11035810, 11085518, 11254732, 11289110, 11331582 and 92 more]; GSK3B [PMID 7980435, 8985174, 9722592, 10716737, 11035810, 11254732 and 341 more]; GSTA4 [PMID 12646569]; H1-4 [PMID 17287340, 17924679, 18212344, 18452278, 18669648, 19276368 and 46 more]; H3-3A [PMID 10464286, 12789343, 12805238, 12912980, 14583461, 14722118 and 16 more]; H3-3B [PMID 10464286, 12789343, 12805238, 12912980, 14583461, 14722118 and 16 more]; HDAC4 [PMID 20068231, 20363803, 21712546, 21857030, 22865920, 23186163 and 11 more]; HDAC5 [PMID 20068231, 20716686, 21081666, 21712546, 22243750, 23161540 and 7 more]; HDAC8 [PMID 14701748, 15242608, 16809764, 31633931]; HDC [PMID 37651872]; HEXIM1 [PMID 22821562, 31183407]; HIF1A [PMID 21712546, 27245613, 27245614, 34211090]; HLA-A [PMID 6333425, 20166139, 22617229, 23749302, 23911959, 24275569 and 1 more]; HNRNPD [PMID 11903055, 12819194, 12819195, 17287340, 19651622, 21406692 and 11 more]; HRH1 [PMID 10101032, 15107581, 15328002]; HSD17B13 [PMID 20166139, 36323699]; HSF1 [PMID 18452278, 21085490, 21983960, 22216146, 22768106, 25963659 and 5 more]; HSP90AA1 [PMID 17287340, 19965370, 21919888, 23911959]; HSP90AB1 [PMID 21325639, 23911959, 30992362]; HSPA1A [PMID 23312004, 24275569, 25900241]; HSPB1 [PMID 1332886, 1730670, 10383393, 11383510, 11912188, 12096113 and 123 more]; HSPB6 [PMID 10196226, 12133854, 12716456, 15829720, 16674116, 17084643 and 20 more]; HSPB8 [PMID 18298377, 21712546, 22673903, 27251275]; HTT [PMID 25799558, 32668197, 35908190].
PRKACA controls phosphorylation of IGFBP1 [PMID 7678248, 7683525, 18772238, 19193607, 19731965, 19765076 and 16 more]; IMMT [PMID 27153535]; INVS [PMID 30598432]; IQGAP2 [PMID 21460214, 21776420, 23312004, 24275569]; ITGA4 [PMID 10604475, 11533025, 12837751, 15793570, 17603879, 18578522 and 22 more]; ITGB4 [PMID 15121854, 17615294, 19005215, 20870721, 24719451]; KCNA1 [PMID 23774215]; KCNA4 [PMID 15955806]; KCND2 [PMID 20045463]; KCNH2 [PMID 10488078, 10837251, 11953308, 18791070, 19651622, 21983960 and 8 more]; KCNJ13 [PMID 18976636]; KCNJ2 [PMID 19843922]; KCNJ3 [PMID 19151997, 23305758, 27251275]; KCNJ5 [PMID 23305758]; KCNK3 [PMID 18516069, 21357689, 21838752]; KCNK9 [PMID 21357689]; KCNN2 [PMID 16513649]; KCNN4 [PMID 10617655, 25274816]; KCNQ1 [PMID 12835205, 22095730, 23312004, 24184248, 25037568]; KCNQ2 [PMID 27621207]; KCNQ5 [PMID 30061510]; KDELR1 [PMID 14517323]; KDM3A [PMID 20363803, 21406692, 22424773, 25948511, 29674659, 34321328]; KLHL3 [PMID 25313067, 26435498, 27727489, 27942049, 30718414]; KRAS [PMID 16483930, 18182391, 18458061, 20802526, 25713064, 27791178 and 3 more].
PRKACA controls phosphorylation of KSR1 [PMID 21102438, 21983960, 24719451, 27251275]; LAMTOR4 [PMID 31314152]; LASP1 [PMID 12571245, 17287340, 18088087, 18212344, 18669648, 19276368 and 32 more]; LCK [PMID 8506364, 20164059, 21406692, 21983960, 23749302, 27251275]; LCP1 [PMID 10446213, 16625055, 16636079, 17294403, 18452278, 19367720 and 33 more]; LIPE [PMID 2537200, 3345839, 9417067, 10940339, 12832420, 15308678 and 7 more]; LRP1 [PMID 11158305, 15272003, 19651622, 21983960, 22424773, 23312004 and 3 more]; LRP6 [PMID 21406690]; LRRK2 [PMID 20058876, 20071362, 20108944, 20642453, 20659021, 21060682 and 41 more]; MAP1LC3A [PMID 20713600, 27390127]; MAP2 [PMID 9108484, 11029056, 18212344, 18220336, 18452278, 18707149 and 32 more]; MAPKAPK5 [PMID 17947239, 19166925, 20734105, 20849292]; MAPT [PMID 7706316, 8163474, 8858002, 8999860, 9108484, 9614189 and 127 more]; MARK2 [PMID 18691976, 19276368, 19369195, 20097925, 22067460, 23312004 and 6 more]; MARK3 [PMID 18220336, 20686112, 20736484, 21644927, 21712546, 21857030 and 13 more]; MC4R [PMID 12639913, 22544740]; MCOLN1 [PMID 17988215, 20686112, 21659604, 21712546, 22617229, 23312004 and 2 more]; MEF2B [PMID 23974956, 24667141, 27251275]; MFN2 [PMID 27251275, 34275172, 35646911, 37498743]; MLXIPL [PMID 23186163, 23312004, 23918932, 24275569]; MORC2 [PMID 23186163, 32401166]; MSN [PMID 9516463, 10480873, 11146558, 14504278, 15634677, 15676024 and 25 more]; MYBPC3 [PMID 17560599, 20018870, 20151718, 20850451, 22281395, 23213108 and 4 more]; MYLK [PMID 11964068, 15310280, 19651622, 21983960, 23312004, 23911959 and 3 more]; MYOM2 [PMID 9529381, 20833797].
PRKACA controls phosphorylation of NCF1 [PMID 8089108, 8626435, 9857051, 10559253, 12056906, 12734380 and 21 more]; NCOA3 [PMID 15302935, 15383283, 15808510, 16964243, 17157789, 18669648 and 31 more]; NCOR1 [PMID 20071362, 21983960, 23129261, 23186163, 23749302, 24275569 and 4 more]; NDE1 [PMID 17287340, 19276368, 20071362, 20363803, 20736484, 20815410 and 9 more]; NDRG1 [PMID 15302935, 15461589, 16964243, 17220478, 18491316, 18669648 and 52 more]; NDUFS4 [PMID 18291624, 20433953]; NEDD4L [PMID 11742982, 15140763, 15328345, 15677482, 16716084, 17715136 and 47 more]; NF2 [PMID 11703924, 11719502, 11782491, 14724586, 14981079, 15378014 and 50 more]; NFATC1 [PMID 9072970, 12351631, 23749302, 24719451, 25850435, 27251275 and 1 more]; NFKB1 [PMID 12947093, 15642694, 17959673]; NKD2 [PMID 23312004, 30941853]; NLRP3 [PMID 27548431, 27692610]; NOS3 [PMID 10376602, 10376603, 10671564, 10908731, 11029403, 11292821 and 117 more]; NOXA1 [PMID 17913709, 20110267]; NPR1 [PMID 9528788, 20977274, 28416574]; NR5A2 [PMID 16109788, 37285077]; NSFL1C [PMID 20068231, 30783609]; OFD1 [PMID 19691289, 20068231, 20860994, 21406692, 21712546, 21857030 and 14 more]; ORAI1 [PMID 26269433, 31036819, 31652779]; PAH [PMID 11359875, 12185072, 15096628, 20937381, 24275569]; PAK6 [PMID 24130878, 24667141, 24719451, 27251275, 35969127]; PARK7 [PMID 25814448, 31353306]; PARP1 [PMID 18669648, 19415658, 19651622, 19690332, 19691289, 20068231 and 23 more]; PDE10A [PMID 14604994, 20610737]; PDE11A [PMID 18312413, 24719451].
PRKACA controls phosphorylation of PDE3A [PMID 16153182, 16964243, 18088087, 18212344, 18669648, 19261611 and 19 more]; PDE3B [PMID 17255105, 21712546, 21983960, 22617229, 23186163, 23312004 and 7 more]; PDE4A [PMID 12023945, 18212344, 18220336, 19276368, 20068231, 21712546 and 10 more]; PDE4B [PMID 8663227, 9099992, 12023945, 18212344, 18220336, 19276368 and 12 more]; PDE4C [PMID 12023945]; PDE4D [PMID 8663227, 9639573, 12023945, 15131123, 15182229, 16973330 and 7 more]; PDE5A [PMID 2168396, 11723116, 12359732, 16690614, 20071362, 23312004 and 3 more]; PDE8A [PMID 22673573, 23312004, 24719451, 27251275, 38325743]; PDZK1 [PMID 21653824]; PFKFB2 [PMID 12853467, 17924679, 18220336, 18669648, 18715874, 19276368 and 39 more]; PFKFB3 [PMID 9836440, 12065600, 15896703, 16115917, 18669648, 19276368 and 32 more]; PFN1 [PMID 18573880, 22479341, 22617229, 23312004, 23749302, 25084196 and 4 more]; PHF2 [PMID 18220336, 18452278, 20164059, 20686112, 20860994, 21406692 and 20 more]; PHOX2A [PMID 19564421]; PIK3CG [PMID 21474070]; PIK3R1 [PMID 21743495, 23312004]; PIN1 [PMID 10037602, 11723108, 18062707, 21497122, 21714498, 22158035 and 7 more]; PJA2 [PMID 21423175]; PKD1 [PMID 10362514, 17980165]; PKD2 [PMID 21983960, 23390129, 26269590, 32645325]; PKD2L1 [PMID 29230552]; PLCB3 [PMID 9660757, 10893237, 19651622, 20071362, 20736484, 21406692 and 8 more]; PLCG1 [PMID 1370476, 16525023, 19651622, 20068231, 20736484, 21406692 and 16 more]; PLEC [PMID 18669648, 19651622, 20058876, 20068231, 20860994, 21712546 and 14 more]; PLN [PMID 10913253, 11854448, 12134142, 12832055, 15528241, 15598648 and 23 more].
PRKACA controls phosphorylation of POLD3 [PMID 18669648, 21659604, 21712546, 21983960, 22115753, 22148433 and 10 more]; POU3F2 [PMID 17543985, 24349301]; POU5F1 [PMID 21983960, 22474382]; PPM1B [PMID 23312004, 23756813, 23911959, 24719451, 27251275]; PPP1R14A [PMID 11287002, 12144526, 12495628, 12563012, 12604330, 12804574 and 10 more]; PPP1R14C [PMID 12804574, 18212344, 23312004, 24719451, 25531779, 35090098]; PPP1R1A [PMID 10811908, 14966518, 17046826, 17416610, 19764811, 19887526 and 9 more]; PPP1R1B [PMID 6296685, 6501302, 11717349, 11880652, 15536496, 15726118 and 11 more]; PPP1R1C [PMID 18310074]; PPP1R9A [PMID 10504266]; PPP2R5D [PMID 9688562, 17110335, 18669648, 19651622, 20068231, 20363803 and 30 more]; PREX1 [PMID 18187866, 22242915, 24719451, 26797121, 32661198]; PRKAB1 [PMID 19369195, 19376078, 19942859, 20097925, 24719451]; PRKAR2B [PMID 15187164, 15822905, 18318008, 19651622, 19664995, 19690332 and 30 more]; PRKD1 [PMID 20736484, 24643961]; PSMC5 [PMID 17565987, 23186163, 23275441, 23749302, 25159151]; PSMD11 [PMID 17323924, 18669648, 19690332, 21044959, 21406692, 21712546 and 22 more]; PSMD2 [PMID 17323924, 19413330, 19664995, 19690332, 20068231, 21044959 and 15 more]; PTBP1 [PMID 12851456, 18491316, 18669648, 21712546, 22617229, 23186163 and 3 more]; PTK2B [PMID 17192257, 19369195, 22617229, 22802128, 23186163, 23312004 and 3 more]; PTPN11 [PMID 25802336]; PTPN12 [PMID 7520867, 18669648, 19651622, 20068231, 20071362, 20363803 and 27 more]; PTPN7 [PMID 10559944, 14613483, 16479000, 18088087, 19690332, 20166139 and 11 more]; RAF1 [PMID 7935389, 8288587, 8321321, 8349614, 8637718, 8816453 and 101 more]; RAP1A [PMID 9867809, 27760305].
PRKACA controls phosphorylation of RAP1B [PMID 1551424, 8463283, 19651783, 27760305, 29618512]; RAP1GAP [PMID 1406653, 18669648, 19218462, 20044836, 20071362, 21983960 and 11 more]; RAP1GAP2 [PMID 15632203, 17494752, 18039662, 22115753, 22234696, 27251275]; RARA [PMID 7476969, 16769902, 19078967, 20215566, 23382200, 23637584 and 1 more]; RASD2 [PMID 23999124, 24719451]; RASGRF1 [PMID 10601308, 15853814]; RASGRP2 [PMID 23611601, 23628362, 23749302, 27251275]; RASSF1 [PMID 17563743, 18071316, 18514071, 19276349, 20655196, 21468893 and 1 more]; RB1 [PMID 9003781, 9315635, 10962560, 11306463, 11439341, 11641415 and 79 more]; RCAN1 [PMID 25753203]; RELA [PMID 9660950, 11027313, 11931769, 12230568, 12628924, 12881425 and 63 more]; RET [PMID 11886862, 15966897, 17050626, 19369195, 20682772, 21983960 and 3 more]; RGS10 [PMID 11443111, 20686112, 22564151, 32645325, 34315806]; RGS13 [PMID 20974683]; RGS18 [PMID 22234696, 24244663]; RHOA [PMID 11162591, 12654918, 15890975, 16109481, 19470783, 19737918 and 7 more]; RPS19 [PMID 19200342]; RPS6 [PMID 1737763, 1939282, 3403539, 6698958, 12376318, 12937293 and 18 more]; RPTOR [PMID 32312749, 34673774]; RRAD [PMID 9677319]; RXRA [PMID 11162439]; RYR2 [PMID 10830164, 14514795, 14532276, 14715536, 16407108, 16483256 and 12 more]; SCN5A [PMID 12242273, 21712546, 22514276, 24795344, 25501501, 25815641]; SEC14L2 [PMID 15680919]; SEPTIN12 [PMID 28346465].
PRKACA controls phosphorylation of SEPTIN7 [PMID 27251275, 33572403]; SERPINF1 [PMID 15374885, 21059648]; SGK1 [PMID 11096081, 11956329]; SIK2 [PMID 22462548, 23312004, 23749302, 23911959, 27251275, 27478041 and 2 more]; SIK3 [PMID 18669648, 19369195, 20166139, 20686112, 20736484, 21712546 and 25 more]; SLC26A4 [PMID 22109890]; SLC4A4 [PMID 12411514, 12730338, 24275569]; SLC8B1 [PMID 26440884, 36476859]; SLK [PMID 18669648, 18691976, 19276368, 19369195, 19651622, 19690332 and 24 more]; SMN1 [PMID 18691976, 19369195, 19651622, 19691289, 20071362, 20097925 and 15 more]; SMN2 [PMID 18691976, 19369195, 19651622, 19691289, 20071362, 20097925 and 15 more]; SNAI1 [PMID 19923321, 20940406, 22276203, 22791710, 37568667]; SNAP25 [PMID 17325194, 18171919, 22311984]; SNAPIN [PMID 15269257, 21356520]; SORBS2 [PMID 17924679, 18212344, 18669648, 20068230, 20068231, 20166139 and 15 more]; SOX9 [PMID 10805756, 11120880, 15889150, 19470758, 20039424, 21818404 and 5 more]; SPTBN1 [PMID 17088250, 18510355, 18669648, 20164059, 20166139, 23911959 and 3 more]; SRC [PMID 11804588, 12221082, 12606547, 15546918, 17192257, 18088087 and 23 more]; SREBF1 [PMID 16381800]; SRF [PMID 12809504, 19778940]; SRSF1 [PMID 22393468, 23186163, 23749302, 27251275]; SRSF2 [PMID 24037441]; STAR [PMID 10548884, 22681886, 32633081]; STIM1 [PMID 25504574, 29326165]; STK11 [PMID 10642527, 16407220, 17255104, 17482548, 17482549, 17635921 and 13 more].
PRKACA controls phosphorylation of STK24 [PMID 10644707]; STK26 [PMID 18452278, 18691976, 19369195, 19386264, 19651622, 19690332 and 15 more]; STK38 [PMID 22142472]; STMN1 [PMID 7775478, 7925472, 8125092, 8245003, 9271428, 9686569 and 89 more]; SUFU [PMID 19276368, 19651622, 20071362, 20363803, 20815410, 21317289 and 17 more]; SUN2 [PMID 12239280, 18077418, 18452278, 19651622, 20058876, 20164059 and 19 more]; TACC3 [PMID 17060449, 17545617, 18032922, 18212344, 18669648, 19764811 and 17 more]; TAGLN2 [PMID 18088087, 18212344, 18669648, 19413330, 19651622, 19690332 and 31 more]; TAL1 [PMID 22310283, 23749302]; TBXA2R [PMID 7961988, 10827090, 11389883, 12147288, 12370102, 14530262 and 13 more]; TENT2 [PMID 24719451, 27251275, 31057087, 34288801]; TFAM [PMID 20068231, 23201127, 35278431]; TFAP2A [PMID 10037142, 18669648, 22617229, 24719451, 25850435, 27251275]; TGM2 [PMID 16870138, 20166139, 22142843, 22617229, 23312004, 23911959]; TGS1 [PMID 36866247]; TH [PMID 1680128, 7901013, 9553069, 9920892, 11359875, 12421349 and 12 more]; TNFRSF1A [PMID 23312004, 32159413]; TNNI3 [PMID 2226863, 8543035, 9346285, 11121119, 15134451, 18445579 and 24 more]; TP53 [PMID 9254608, 9315650, 9571186, 9620776, 9739174, 11585729 and 7 more]; TPH1 [PMID 9334190, 27251275]; TPH2 [PMID 15663479, 17973628, 18339632]; TPI1 [PMID 34936872]; TPPP [PMID 17693641, 18220336, 18510355, 18669648, 20068231, 20166139 and 12 more]; TPR [PMID 22424773, 24938596]; TRIM71 [PMID 21406692, 31160797].
PRKACA controls phosphorylation of TRIP10 [PMID 31319138]; TRPA1 [PMID 28076424]; TRPC5 [PMID 21734191]; TRPC6 [PMID 17081983, 19961855, 20736484, 23645677, 23814119, 24740790]; TRPM8 [PMID 20110357]; TRPV1 [PMID 18701070, 24920628, 31563651, 33027667]; TRPV4 [PMID 19661060, 25972993, 26289129, 27861175, 29462784, 32186440]; TRPV5 [PMID 21576356, 24828496]; TTN [PMID 18187866, 19023132, 23213108, 23764881, 25637629, 29760016]; UBE3A [PMID 26255772, 28559284, 28835500]; UFD1 [PMID 21712546, 21857030, 23312004, 23749302, 25159151, 31477623]; UHRF1 [PMID 15178447, 32428527]; ULK2 [PMID 26052940]; URI1 [PMID 17936702, 18669648, 19276368, 20071362, 20363803, 20736484 and 19 more]; USP20 [PMID 19276368, 21712546, 23186163, 23312004, 23749302, 24719451 and 3 more]; VASP [PMID 7925440, 8182057, 9685341, 10922374, 11090544, 11748216 and 74 more]; VDR [PMID 15474498]; VIM [PMID 9565595, 11895474, 12553669, 14722118, 14762106, 15676024 and 67 more]; VTN [PMID 2448300, 9030777, 11034322, 11795878]; WT1 [PMID 9366517]; YWHAZ [PMID 11956222, 12042314, 12861023, 16376338, 18559254, 19451227 and 5 more]; ZFP36L1 [PMID 18212344, 18326031, 18707149, 19413330, 19648646, 19651622 and 31 more].
PRKACA has its phosphorylation controlled by FYN [PMID 30274258]; PDPK1 [PMID 8706898, 12124936, 15481030, 16026785, 17494752, 18452278 and 31 more].